Pathway figure: Quercetin against atrial fibrillation explored by network pharmacology combined with molecular docking and experimental validation
Paper: Mechanisms of Quercetin against atrial fibrillation explored by network pharmacology combined with molecular docking and experimental validation. Xin Tan, et al. Sci Rep. 2022;12:9777. PMC9192746, F5
Text mining of the figure suggests these Homo sapiens genes: CD14, HP, DAXX, DAO, PROC, HELB, MAX

Caption: MAPK signaling pathway, the red area was signal upregulation.
